Type: protein
Organism: Homo sapiens

Curated causal relations that act on it:
1. prostaglandin F2alpha(1-) (small molecule) up-regulates the activity of [this protein] by chemical activation.
  Evidence (PMID 31160049; Homo sapiens; Ligand-GPCR dataset): Here we systematically quantified ligand-induced interactions between 148 GPCRs and all 11 unique G alpha subunit C-termini. For each receptor, we probed chimeric G alpha subunit activation via a transforming growth factor-alpha (TGF alpha) shedding response in HEK293 cells lacking endogenous Gq/11- and G12/13- signaling.   We defined positive coupling if any member of the subfamily scored LogRAi ≥ -1 and negative coupling if all of the members scored LogRAi < -1 (Figure 3A-B). ROC analysis gives AUC = 0.78 (Figure S4A) when considering high-confidence known coupling data and suggested a threshold of LogRAi ≥ -1.0 for defining true couplings.   The score associated to this interaction has a LogRAi ≥ -1.0.

Regulated entity: PTGFR
Identifier: P43088
Protein name: Prostaglandin F2-alpha receptor